Reaction: H+ + H2O2 + Cyclic-NADPH <-> 2 H2O + Cyclic-NADP+ (SABIO-RK)

Enterococcus faecalis: NADH peroxidase (EC 1.11.1.1), npr (P37062). Source: Kinetic mechanism and nucleotide specificity of NADH peroxidase (PMID 3124762).
  Cyclic-NADPH + H2O2 + H+ => H2O + Cyclic-NADP+; rate law Michaelis-Menten; pH 7.5, 25 °C; Km(Cyclic-NADPH) 0.00053 M, Vmax 3.3e-05 mol s^-1 g^-1, concentration(H2O2) 0.001 M